Pathway figure: Therapeutic Targeting of Proteostatic Vulnerability These schematic outlines strategies to trigger a selective proteostatic crisis in metastasis‐competent cells by targeting the DCAF12–TRiC/CCT axis
Paper: Ubiquitination‐Driven Reprogramming of Proteostasis in Metastasis. Dongping Wei, et al. Adv Sci (Weinh). 2026 Feb;13(12). PMC12948194, F3

Caption: Therapeutic Targeting of Proteostatic Vulnerability These schematic outlines strategies to trigger a selective proteostatic crisis in metastasis‐competent cells by targeting the DCAF12–TRiC/CCT axis. The model integrates three complementary, biomarker‐informed approaches: (A) direct disruption of the TRiC/CCT complex using PPI inhibitors that block the DCAF12–TRiC/CCT interface, thereby suppressing complex formation. (B) Catalytic removal of axis components using PROTAC‐based degraders, including targeting either DCAF12 or ubiquitinated TRiC/CCT subunits (e.g., CCT5). This method impedes the hyper‐assembled chaperonin pool essential for metastasis. (C) Biomarker‐guided patient stratification to identify tumors reliant on DCAF12–TRiC/CCT activity using markers, such as DCAF12 amplification, subunit ubiquitination signatures, or downstream pathway activation. The efficacy of these interventions (D) is underpinned by their ability to exploit the differential proteostatic capacities of normal and malignant cells. While normal cells possess a robust proteostatic buffering capacity that enables them to tolerate such perturbations, metastasis‐competent cells, operating near their functional limits due to oncogenic addiction to the DCAF12–TRiC/CCT axis, are selectively driven into a terminal proteostatic crisis
